MNXR119193: protein-N(pi)-phosphohistidine--L-sorbose phosphotransferase

Reaction: alpha-L-sorbopyranose [side 1] + an [HPr protein]-Npi-phospho-L-histidine [side 2] = L-sorbopyranose 1-phosphate [side 2] + an [HPr]-L-histidine [side 2]
Mass and charge balanced. Transport between compartments.
EC numbers: 2.7.1.206 (protein-N(pi)-phosphohistidine--L-sorbose phosphotransferase)

The same reaction in each source database:
- MetaCyc RXN-15176: an [HPr protein]-Npi-phospho-L-histidine [inside] + L-sorbopyranose [outside] => L-sorbopyranose 1-phosphate [inside] + an [HPr]-L-histidine [inside]
